irg-6 (WB:WBGene00007864)
GO-CAM causal activity model. Organism: Caenorhabditis elegans.

Annotated activities:
- irg-6 acts in response to gamma radiation [expression pattern: PMID 19104912]